MNXR193341: beta-ketoacyl-[acyl-carrier-protein] synthase II

Reaction: an 10-methylundecanoyl-[acp] (MNXM1133778) + H(+) (MNXM1) + a malonyl-[acp] (MNXM731939) = a 12-methyl-3-oxotridecanoyl-[acp] (MNXM1133784) + CO2 (MNXM13) + a soluble [acyl-carrier protein] (MNXM740695)
Mass and charge balanced.
Compounds:
- an 10-methylundecanoyl-[acp] (MNXM1133778; metacycM:10-Methylundecanoyl-ACPs), C26H47N3O9PS*2, charge -1, SMILES [*]N[C@@H](COP(=O)([O-])OCC(C)(C)[C@@H](O)C(=O)NCCC(=O)NCCSC(=O)CCCCCCCCC(C)C)C([*])=O
- H(+) (MNXM1; mnx:PROTON), H, charge 1, SMILES [H+]
- a malonyl-[acp] (MNXM731939; metacycM:MALONYL-ACP), C17H26N3O11PS*2, charge -2, SMILES [*]N[C@@H](COP(=O)([O-])OCC(C)(C)[C@@H](O)C(=O)NCCC(=O)NCCSC(=O)CC(=O)[O-])C([*])=O
- a 12-methyl-3-oxotridecanoyl-[acp] (MNXM1133784; metacycM:12-Methyl-3-Oxotridecanoyl-ACPs), C28H49N3O10PS*2, charge -1, SMILES [*]N[C@@H](COP(=O)([O-])OCC(C)(C)[C@@H](O)C(=O)NCCC(=O)NCCSC(=O)CC(=O)CCCCCCCCC(C)C)C([*])=O
- CO2 (MNXM13; chebi:16526), CO2, charge 0, SMILES O=C=O
- a soluble [acyl-carrier protein] (MNXM740695; metacycM:ACP), C14H25N3O8PS*2, charge -1, SMILES [*]N[C@@H](COP(=O)([O-])OCC(C)(C)[C@@H](O)C(=O)NCCC(=O)NCCS)C([*])=O
EC numbers: 2.3.1.179 (beta-ketoacyl-[acyl-carrier-protein] synthase II)

The same reaction in each source database:
- MetaCyc RXN-21695: an 10-methylundecanoyl-[acp] + a malonyl-[acp] + H+ => a 12-methyl-3-oxotridecanoyl-[acp] + CO2 + a soluble [acyl-carrier protein]
